Konduru2020 - Genome-scale metabolic reconstruction and in silico analysis of rice leaf blight pathogen, Xanthomonas oryzae (BioModels MODEL1912100001): Lipoic acid metabolism
Organism: Xanthomonas oryzae
2 reactions and 2 genes.

reaction | equation | compartment | EC | gene rule | PMID
LPLB | a [lipoyl-carrier protein]-L-lysine + Octanoyl-ACP (n-C8:0ACP) => acyl carrier protein + a [lipoyl-carrier protein]N6-octanoyl-L-lysine | cytosol or cell or cytosol | 2.3.1.181 | XOO3953 | -
LPS: Lipase | 2 S-Adenosyl-L-methionine + a [lipoyl-carrier protein]N6-octanoyl-L-lysine + 2 Sulfur => 2 5'-Deoxyadenosine + 2 H+ + a [lipoyl-carrier protein]N6-lipoyl-L-lysine + 2 L-Methionine | cytosol or cell or cytosol | 2.8.1.8 | XOO3952 | -